A compound

## Properties
  Formula: C10H13N3O3
  Exact mass: 223.0957
  Mol weight: 223.23

## Reactions
  4-(N-Nitrosomethylamino)-1-(3-pyridyl)-1-butanone + Oxygen + NADPH + H+ <=> this compound + H2O + NADP+ (R09423, EC 1.14.14.1, 1.14.14.-)
  this compound <=> 4-Oxo-1-(3-pyridyl)-1-butanone + N-Nitrosomethanamine (R09433)

## Pathways
  Metabolism of xenobiotics by cytochrome P450 (map00980)
  Chemical carcinogenesis - DNA adducts (map05204)

## Networks
  DNA adduct formation (cancer) (nt06250)

Name of this compound: 4-Hydroxy-4-(methylnitrosoamino)-1-(3-pyridinyl)-1-butanone
KEGG compound C19566

## Cross-references
  PubChem: 124490238
